Organism: Homo sapiens
Source: UniProt keyword, keyword

Members (69):
- ABHD16B, ABHD3, ABHD5, ACP6, AGPAT1, AGPAT2, AGPAT3, AGPAT4, AGPAT5, CDIPT, CDS1, CDS2, CEPT1, CHKA, CHKB, CHPT1, CRLS1, DDHD1, ETNK1, ETNK2, GPAM, GPAT2, GPAT3, GPAT4, IP6K2, IPMK, ISYNA1, LCLAT1, LPCAT1, LPCAT2, LPCAT3, LPCAT4, LPGAT1, MBOAT1, MBOAT2, MBOAT7, NAPEPLD, PCYT1A, PCYT1B, PCYT2, PEMT, PGS1, PISD, PLA2G10, PLA2G1B, PLA2G2A, PLA2G2E, PLA2G3, PLA2G4A, PLA2G4C
- PLA2G4F, PLA2G5, PLA2G6, PLA2G7, PLB1, PLD3, PLD4, PNPLA3, PTDSS1, PTDSS2, PTPMT1, PTPRN2, PTPRQ, SELENOI, SERAC1, SERINC1, SERINC4, SERINC5, TAMM41

Category: Phospholipid metabolism